Schematic illustration of the mTOR signaling pathway, including major upstream regulators and downstream substrates for both the mTORC2 and mTORC1 kinase complexes
mTOR signaling in tumorigenesis. Kai Xu, et al. Biochim Biophys Acta. ;1846(2):638-654. PMC4261029, F1

A schematic illustration of the mTOR signaling pathway, including major upstream regulators and downstream substrates for both the mTORC2 and mTORC1 kinase complexes. The major mTORC1 upstream regulators include Rheb, TSC1/2, AMPK, Rag and Akt. When activated at the lysosome membrane, mTORC1 directly phosphorylates 4E-BP1, S6K, SREBP and certain autophagy components, which exert their functions to modulate protein synthesis, lipid and lysosome biosynthesis, energy metabolism and autophagy. On the other hand, relatively little is known about the upstream regulators of mTORC2, although it is well established that mTORC2 is sensitive to growth factors. The downstream targets of mTORC2 are AGC family of kinases, including Akt, SGK and PKC, which regulate the cytoskeleton polarization and cell survival /metabolism. The mTOR pathway components with established mouse models are marked in bold. Oncogenic proteins in this pathway are labeled in red color, while tumor suppressors are labeled in green.

Candidate Homo sapiens genes, from OCR of the figure and alias matching: IRS1, PDK1, PTEN, RHEB, TSC2, TSC1, TBC1D7, RICTOR, MLST8, MTOR
